SNTB2 (Homo sapiens): relations recorded in PathBank
The pairs below are inferred automatically from reactions and complexes. Any citations are for those, not for the pair itself.

SNTB2 catalyses a step that follows the step catalysed by SLC28A1; SLC28A2; SLC28A3; SLC29A1; SLC4A4.
SNTB2 catalyses a step that precedes the step catalysed by SLC28A1; SLC28A2; SLC28A3; SLC29A1; SLC4A4.